A KEGG ortholog group

## Reactions catalysed
* ATP + D-Threonate <=> ADP + 4-Phospho-D-threonate (R11784)
* ATP + D-Erythronate <=> ADP + 4-Phospho-D-erythronate (R11803)

## Functional classification
* KEGG Orthology (KO) > Not Included in Pathway or Brite > Unclassified: metabolism > Enzymes with EC numbers
* Enzymes > 2. Transferases > 2.7  Transferring phosphorus-containing groups > 2.7.1  Phosphotransferases with an alcohol group as acceptor > 2.7.1.219  D-threonate 4-kinase
* Enzymes > 2. Transferases > 2.7  Transferring phosphorus-containing groups > 2.7.1  Phosphotransferases with an alcohol group as acceptor > 2.7.1.220  D-erythronate 4-kinase

This ortholog is D-threonate/D-erythronate kinase.
KEGG ortholog K22129
Symbol: dtnK, denK
EC: 2.7.1.219, 2.7.1.220

## Cross-references
* COG: COG3395

## References
* Zhang X et al. Assignment of function to a domain of unknown function: DUF1537 is a new kinase family in catabolic pathways for acid sugars. Proc Natl Acad Sci U S A 113:E4161-9 (2016) doi:10.1073/pnas.1605546113
